MNXR195265: amidophosphoribosyltransferase

Reaction: 5-phospho-alpha-D-ribose 1-diphosphate (MNXM1104453) + Amidophosphoribosyltransferase (MNXM1137160) = Enzyme-ligand complex (MNXM162296)
Not balanced or not checked.
Compounds:
- 5-phospho-alpha-D-ribose 1-diphosphate (MNXM1104453; chebi:58017), C5H8O14P3, charge -5, SMILES O=P([O-])([O-])OC[C@H]1O[C@H](OP(=O)([O-])OP(=O)([O-])[O-])[C@H](O)[C@@H]1O
- Amidophosphoribosyltransferase (MNXM1137160; sabiorkM:3028)
- Enzyme-ligand complex (MNXM162296; sabiorkM:29030)
EC numbers: 2.4.2.14 (amidophosphoribosyltransferase)

The same reaction in each source database:
- SABIO-RK 15901: 5-Phospho-alpha-D-ribose 1-diphosphate + Amidophosphoribosyltransferase = Enzyme-ligand complex
